Possible Homo sapiens genes, matched automatically to the figure's text: AIMP2, IRF6, CRK, MAPK14, MAPK1, GRAP2, AHSA1, POLDIP2, MAPK11, MAPK12, MAPK13, TLR4, PRKAA1, PRKAA2, PRKAB1, PRKAB2, PRKAG1, PRKAG2, PRKAG3, SOCS3, NFKB1, MMP9, MMP2, TF

Caption: Lidocaine-induced inflammation tolerance alleviates LPS-induced acute lung injury. LPS leads to upregulation of tissue factor (TF) and MMP-2/9 via the TLR4-ASK1-p38 signaling pathway and results in endothelial injury, a hypercoagulable state in the blood vessels, and robust inflammatory infiltration in the lung. Lidocaine pretreatment activates AMPK/SOCS3 axis, which induces inflammatory tolerance and alleviates acute lung injury in mice.
Paper: Lidocaine Alleviates Sepsis-Induced Acute Lung Injury in Mice by Suppressing Tissue Factor and Matrix Metalloproteinase-2/9. Binbin Zheng, et al. Oxid Med Cell Longev. 2021;2021:3827501. PMC8604580, F7
Pathway figure: Lidocaine Alleviates Sepsis-Induced Acute Lung Injury in Mice by Suppressing Tissue Factor and Matrix Metalloproteinase-2/9
